tannic acid
Homo sapiens, Comparative Toxicogenomics Database, MeSH C000726650

Tannic acid results in decreased expression of mRNA:
- ACE2, CTSL (PMID 39551113)

Tannic acid results in decreased expression of protein:
- ACE2 (PMID 39551113)
